Curated chemical-gene interactions, Comparative Toxicogenomics Database
Organism: organism not stated

Effects on cell and tissue processes:
- the compound results in decreased cell population proliferation, in Lymphocytes (PMID 8875279)

Compound: Tetracycline (MeSH D013752)
